Menthol
Mus musculus, Comparative Toxicogenomics Database, MeSH D008610

Menthol results in increased expression of mRNA:
- Abcc2, Abcc3, Cyp2b10, Cyp2c29, Cyp3a11 (PMID 24594507)

Menthol affects the localization of protein:
- Nr1i2, Nr1i3 (PMID 24594507)

Menthol results in increased activity of:
- Trpm8 (PMID 15046718)

Menthol results in increased activity of protein:
- Trpm8 (PMID 16520735)

Interactions in context:
- Menthol inhibits the reaction [[Alendronate co-treated with Lipopolysaccharides] results in increased expression of IL1B protein] (PMID 20304105)
- 1-(6-((3-methoxyestra-1,3,5(10)-trien-17-yl)amino)hexyl)-1H-pyrrole-2,5-dione inhibits the reaction [Menthol results in increased activity of TRPM8] (PMID 15046718)
- [Menthol binds to and results in increased activity of TRPM8 protein] which affects the abundance of Calcium (PMID 23296101)
- TRPM8 protein affects the susceptibility to Menthol (PMID 18199758)
- TRPM8 protein results in increased susceptibility to Menthol (PMID 17481392)

Effects on cell and tissue processes:
- Menthol inhibits the reaction [Warfarin results in decreased blood coagulation], in Blood (PMID 24594507)
- Menthol inhibits the reaction [[Alendronate co-treated with Lipopolysaccharides] results in increased positive regulation of nitric oxide biosynthetic process], in RAW 264.7 Cells (PMID 20304105)
